iCBG21FR (BioModels MODEL2102050001): G cgb03060
Organism: Corynebacterium glutamicum ATCC 13032
1 reaction and 2 genes.

reaction | equation | compartment | EC | gene rule | PMID
Protoheme transport via ABC system (periplasm) | ATP [cytosol] + H2O [cytosol] + Protoheme [cytosol] -> H+ [cytosol] + Protoheme [periplasm] + ADP [cytosol] + Phosphate [cytosol] | several | 3.6.3.41 | lcl_NC_006958_1_prot_WP_011013490_1_232 and lcl_NC_006958_1_prot_WP_011265778_1_1610 | -

Genes: lcl_NC_006958_1_prot_WP_011013490_1_232, lcl_NC_006958_1_prot_WP_011265778_1_1610